RHEA:89563: (11Z,14Z)-eicosadienoate + O2 = (11R)-hydroperoxy-(12E,14Z)-eicosadienoate

Left side:
- (11Z,14Z)-eicosadienoate [(11Z,14Z)-icosadienoate]: CHEBI:77220; formula C20H35O2, charge -1; SMILES CCCCC/C=C\C/C=C\CCCCCCCCCC(=O)[O-]
- O2 [dioxygen]: CHEBI:15379; formula O2, charge 0; SMILES O=O
Right side:
- (11R)-hydroperoxy-(12E,14Z)-eicosadienoate [11(R)-HPEDE(1−)]: CHEBI:747860; formula C20H35O4, charge -1
Status: approved, chemically balanced.

Literature: PMID:26438098
